SEMA5A (Homo sapiens): relations recorded in Comparative Toxicogenomics Database
Gene-to-gene relations here were derived automatically, often by joining two papers through a shared chemical. They need not mean that one gene acts on the other.

SEMA5A has its expression controlled by NOG [PMID 27188386]; PPARA [PMID 19710929].
SEMA5A is affected by 17beta-estradiol [PMID 28591870, 28711546]; 4,4'-sulfonyldiphenol [PMID 28591870]; Arsenic [PMID 25304211]; CGP 52608 [PMID 28238834]; Glyphosate [PMID 28711546]; Licochalcone B [PMID 33647349]; N(alpha)-methyl-L-tryptophan [PMID 31054353]; acrylamide [PMID 28959563, 37210002]; aflatoxin B1 [PMID 27153756]; all-trans-retinoic acid [PMID 23724009]; antimycin A [PMID 33512557]; aristolochic acid A [PMID 33212167]; arsenite(3-) [PMID 23974009]; atrazine [PMID 18585445]; benzo[a]pyrene [PMID 27901495, 30157460]; benzo[e]pyrene [PMID 30157460]; bisphenol A [PMID 28591870, 28711546, 30816183, 31601247, 32528016, 34947998]; bisphenol F [PMID 28591870]; carbamazepine [PMID 25979313]; dorsomorphin [PMID 27188386]; entinostat [PMID 26272509, 27188386]; formaldehyde [PMID 28937961]; fulvestrant [PMID 31601247]; methapyrilene [PMID 30157460]; methylmercury chloride [PMID 28001369, 37210002].
SEMA5A is affected by nickel atom [PMID 25583101]; nickel sulfate [PMID 16780908]; ozone [PMID 23033980]; panobinostat [PMID 26272509, 27188386]; pirinixic acid [PMID 19710929]; selenomethionine [PMID 17222674]; silicon dioxide [PMID 23806026]; silver molecular entity [PMID 29703973]; sunitinib [PMID 31533062]; temozolomide [PMID 31758290]; toluene [PMID 28245982]; trichostatin A [PMID 24935251]; triclosan [PMID 30510588]; valproic acid [PMID 23179753, 24383497, 24896083, 28001369, 29154799, 37210002]; vorinostat [PMID 26272509, 27188386].
SEMA5A is in a complex with RORA.